a ganglioside GA1 (d18:1(4E)) + CMP-N-acetyl-beta-neuraminate = a ganglioside GM1b (d18:1(4E)) + CMP + H(+)
Rhea reaction RHEA:47560

Left side:
- a ganglioside GA1 (d18:1(4E)) [β-D-Gal-(1→3)-β-D-GalNAc-(1→4)-β-D-Gal-(1→4)-β-D-Glc-(1↔1')-Cer]: CHEBI:27938; formula C45H79N2O23R, charge 0; SMILES *C(=O)N[C@@H](CO[C@@H]1O[C@H](CO)[C@@H](O[C@@H]2O[C@H](CO)[C@H](O[C@@H]3O[C@H](CO)[C@H](O)[C@H](O[C@@H]4O[C@H](CO)[C@H](O)[C@H](O)[C@H]4O)[C@H]3NC(C)=O)[C@H](O)[C@H]2O)[C@H](O)[C@H]1O)[C@H](O)/C=C/CCCCCCCCCCCCC
- CMP-N-acetyl-beta-neuraminate [CMP-N-acetyl-β-neuraminate(2−)]: CHEBI:57812; formula C20H29N4O16P, charge -2; SMILES CC(=O)N[C@H]1[C@H]([C@H](O)[C@H](O)CO)O[C@](OP(=O)([O-])OC[C@H]2O[C@@H](n3ccc(N)nc3=O)[C@H](O)[C@@H]2O)(C(=O)[O-])C[C@@H]1O
Right side:
- a ganglioside GM1b (d18:1(4E)) [α-Neu5Ac-(2→3)-β-D-Gal-(1→3)-β-D-GalNAc-(1→4)-β-D-Gal-(1→4)-β-D-Glc-(1↔1')-Cer(1−)]: CHEBI:78568; formula C56H95N3O31R, charge -1; SMILES *C(=O)N[C@@H](CO[C@@H]1O[C@H](CO)[C@@H](O[C@@H]2O[C@H](CO)[C@H](O[C@@H]3O[C@H](CO)[C@H](O)[C@H](O[C@@H]4O[C@H](CO)[C@H](O)[C@H](O[C@]5(C(=O)[O-])C[C@H](O)[C@@H](NC(C)=O)[C@H]([C@H](O)[C@H](O)CO)O5)[C@H]4O)[C@H]3NC(C)=O)[C@H](O)[C@H]2O)[C@H](O)[C@H]1O)[C@H](O)/C=C/CCCCCCCCCCCCC
- CMP [cytidine 5'-monophosphate(2−)]: CHEBI:60377; formula C9H12N3O8P, charge -2; SMILES Nc1ccn([C@@H]2O[C@H](COP(=O)([O-])[O-])[C@@H](O)[C@H]2O)c(=O)n1
- H(+) [hydron]: CHEBI:15378; formula H, charge 1; SMILES [H+]
Reaction SMILES (left to right): *C(=O)N[C@@H](CO[C@@H]1O[C@H](CO)[C@@H](O[C@@H]2O[C@H](CO)[C@H](O[C@@H]3O[C@H](CO)[C@H](O)[C@H](O[C@@H]4O[C@H](CO)[C@H](O)[C@H](O)[C@H]4O)[C@H]3NC(C)=O)[C@H](O)[C@H]2O)[C@H](O)[C@H]1O)[C@H](O)/C=C/CCCCCCCCCCCCC.[H][C@@]1([C@H](O)[C@H](O)CO)O[C@](OP(=O)([O-])OC[C@H]2O[C@@H](N3C=CC(N)=NC3=O)[C@H](O)[C@@H]2O)(C(=O)[O-])C[C@H](O)[C@H]1NC(C)=O>>*C(=O)N[C@@H](CO[C@@H]1O[C@H](CO)[C@@H](O[C@@H]2O[C@H](CO)[C@H](O[C@@H]3O[C@H](CO)[C@H](O)[C@H](O[C@@H]4O[C@H](CO)[C@H](O)[C@H](O[C@]5(C(=O)[O-])C[C@H](O)[C@@H](NC(C)=O)[C@]([H])([C@H](O)[C@H](O)CO)O5)[C@H]4O)[C@H]3NC(C)=O)[C@H](O)[C@H]2O)[C@H](O)[C@H]1O)[C@H](O)/C=C/CCCCCCCCCCCCC.NC1=NC(=O)N([C@@H]2O[C@H](COP(=O)([O-])[O-])[C@@H](O)[C@H]2O)C=C1.[H+]
Status: approved, chemically balanced.
Specific form of: a ganglioside GA1 + CMP-N-acetyl-beta-neuraminate = a ganglioside GM1b + CMP + H(+) (RHEA:48244)

Enzymes curated in Swiss-Prot (12 proteins, 5 organisms):
- Homo sapiens (Human): ST3GAL1, CMP-N-acetylneuraminate-beta-galactosamide-alpha-2,3-sialyltransferase 1 (Q11201; physiological direction left-to-right; by similarity); ST3GAL4, CMP-N-acetylneuraminate-beta-galactosamide-alpha-2,3-sialyltransferase 4 (Q11206; physiological direction left-to-right; experimental; PMID:8288606); ST3GAL2, CMP-N-acetylneuraminate-beta-galactosamide-alpha-2,3-sialyltransferase 2 (Q16842; physiological direction left-to-right; curator inference; PMID:8920913, PMID:9266697)
- Sus scrofa (Pig): ST3GAL1, CMP-N-acetylneuraminate-beta-galactosamide-alpha-2,3-sialyltransferase 1 (Q02745; physiological direction left-to-right; experimental; PMID:8288606)
- Mus musculus (Mouse): St3gal1, CMP-N-acetylneuraminate-beta-galactosamide-alpha-2,3-sialyltransferase 1 (P54751; physiological direction left-to-right; by similarity); St3gal2, CMP-N-acetylneuraminate-beta-galactosamide-alpha-2,3-sialyltransferase 2 (Q11204; physiological direction left-to-right; curator inference; PMID:8144500); St3gal4, CMP-N-acetylneuraminate-beta-galactosamide-alpha-2,3-sialyltransferase 4 (Q91Y74; physiological direction left-to-right; by similarity)
- Pan troglodytes (Chimpanzee): ST3GAL4, CMP-N-acetylneuraminate-beta-galactosamide-alpha-2,3-sialyltransferase 4 (P61130; physiological direction left-to-right; by similarity); ST3GAL2, CMP-N-acetylneuraminate-beta-galactosamide-alpha-2,3-sialyltransferase 2 (Q6KB58; physiological direction left-to-right; by similarity); ST3GAL1, CMP-N-acetylneuraminate-beta-galactosamide-alpha-2,3-sialyltransferase 1 (Q6KB59; physiological direction left-to-right; by similarity)
- Rattus norvegicus (Rat): St3gal4, CMP-N-acetylneuraminate-beta-galactosamide-alpha-2,3-sialyltransferase 4 (P61131; physiological direction left-to-right; by similarity); St3gal2, CMP-N-acetylneuraminate-beta-galactosamide-alpha-2,3-sialyltransferase 2 (Q11205; physiological direction left-to-right; curator inference; PMID:8144500)

Literature: PMID:8180204, PMID:8920913, PMID:8288606, PMID:9266697, PMID:8375377
